DNA polymerase iota (gene POLI, UniProt Q9UNA4, HMDBP00969, locus 18q21.1); also called Eta2, RAD30 homolog B

Organism: Homo sapiens
EC: 2.7.7.7
Location: Nucleus
General function: Involved in damaged DNA binding
Specific function: Error-prone DNA polymerase specifically involved in DNA repair. Plays an important role in translesion synthesis, where the normal high-fidelity DNA polymerases cannot proceed and DNA synthesis stalls. Favors Hoogsteen base-pairing in the active site. Inserts the correct base with high-fidelity opposite an adenosine template. Exhibits low fidelity and efficiency opposite a thymidine template, where it will preferentially insert guanosine. May play a role in hypermutation of immunogobulin genes. Forms a Schiff base with 5'-deoxyribose phosphate at abasic sites, but may not have lyase activity.
Domains: IMS (PF00817)

Reactions:
Deoxynucleoside triphosphate + DNA(n) = Pyrophosphate + DNA(n + 1) (experimental data)

Associated metabolites:
Magnesium; Pyrophosphate; dCTP; Thymidine 5'-triphosphate; dGTP; Deoxyadenosine triphosphate; Phosphate; Schiff base

Pathways:
Fanconi anemia pathway (map03460)

Gene Ontology:
Biological process: DNA repair; DNA replication
Cellular component: nucleoplasm
Function: dna binding; nucleic acid binding; transferase activity; transferase activity, transferring phosphorus-containing groups; dna polymerase activity; dna-directed dna polymerase activity; damaged dna binding; binding; nucleotidyltransferase activity; catalytic activity
Molecular function: DNA-directed DNA polymerase activity; metal ion binding; damaged DNA binding
Process: metabolic process; macromolecule metabolic process; cellular macromolecule metabolic process; dna metabolic process; dna repair

References:
PMID 15489334, PMID 11230166, PMID 12606586, PMID 14630940, PMID 10458907, PMID 11013228, PMID 11251121, PMID 11387224, PMID 12410315, PMID 15199127, PMID 15254543